Cpne6 (MGI:MGI:1334445)
GO-CAM causal activity model. Organism: Mus musculus.

Annotated activities:
- Cpne6 has phosphatidylserine binding [PMID 9886090]
Other statements:
- Cpne6 (located in axon (part of CNS neuron (sensu Vertebrata); part of fimbria hippocampus)) [PMID 9886090]
- Cpne6 (located in dendrite (part of main olfactory bulb granule cell layer; part of granule cell)) [PMID 9886090]
- Cpne6 (located in membrane) [PMID 9886090]